L-fucose metabolism in Actinobacillus pleuropneumoniae serotype 7 (strain AP76)

Class: Carbohydrate metabolism

Member: L-fucose mutarotase, gene fucU (APP7_1747), UniProt B3H2T2, EC 5.1.3.29
  alpha-L-fucose = beta-L-fucose [RHEA:25580]
  Location: Cytoplasm
  Evidence for the pathway: by sequence model
